Pathway figure: Nonribosomal peptide synthetases and their biotechnological potential in Penicillium rubens
Paper: Nonribosomal peptide synthetases and their biotechnological potential in Penicillium rubens. Riccardo Iacovelli, et al. J Ind Microbiol Biotechnol. 2021 Dec;48(9-10):kuab045. PMC8788816, F7
Automatic matches of the figure's words to Mus musculus gene names (unchecked): hs, oh, te

Caption: ACVS domain organization and biosynthetic pathway of penicillin in P. rubens. ACVS consists of a total of 11 domains organized in three modules (C*AT1-CAT2-CATETe3), each responsible for the activation and incorporation of a specific substrate: respectively, l-α-aminoadipic acid (l-α-Aaa), l-cysteine and l-valine. The three amino acids are incorporated into the tripeptide δ-(l-α-aminoadipoyl)-l-cysteinyl-d-valine (l, l, d)-ACV). In Penicillium, ACV is converted into isopenicillin-N (IPN) by the isopenicillin-N synthetase (IPNS), which catalyzes the formation of the β-lactam ring. Subsequently, the enzyme acyl-coenzyme A: isopenicillin N acyltransferase (IAT) catalyzes the exchange of the aminoadipoyl moiety with a phenylacetyl group, generating penicillin G.
